MNXR117378: succinylo-toyocamycin phosphate lyase

Reaction: succinylo-toyocamycin phosphate (MNXM12966) = toyocamycin phosphate (MNXM13050) + fumarate (MNXM737340)
Mass and charge balanced.
Compounds:
- succinylo-toyocamycin phosphate (MNXM12966; metacycM:CPD-13099), C16H14N5O11P, charge -4, SMILES N#CC1=CN([C@H]2O[C@H](COP(=O)([O-])[O-])[C@@H](O)[C@H]2O)C2=NC=NC(NC(CC(=O)[O-])C(=O)[O-])=C12
- toyocamycin phosphate (MNXM13050; metacycM:CPD-13100), C12H12N5O7P, charge -2, SMILES N#CC1=CN([C@H]2O[C@H](COP(=O)([O-])[O-])[C@@H](O)[C@H]2O)C2=NC=NC(N)=C12
- fumarate (MNXM737340; chebi:29806), C4H2O4, charge -2, SMILES O=C([O-])/C=C/C(=O)[O-]
EC numbers: 4.3.2; 4.3.2.-

The same reaction in each source database:
- MetaCyc RXN-12153: succinylo-toyocamycin phosphate => toyocamycin phosphate + fumarate
- ModelSEED rxn22471 (succinylo-toyocamycin phosphate lyase; RXN-12153.c): 2-({5-cyano-7-[(1S,2S,3R,4R)-2,3-dihydroxy-4-[(phosphonatooxy)methyl]cyclopentyl]-3H,4H-pyrrolo[2,3-d]pyrimidin-4-yl}amino)butanedioate = Fumarate + toyocamycin phosphate
